Pathway: pyridoxine 5'-phosphate biosynthesis
Organism: Pseudomonas aeruginosa (strain ATCC 15692 / DSM 22644 / CIP 104116 / JCM 14847 / LMG 12228 / 1C / PRS 101 / PAO1)

Class: Cofactor biosynthesis

Sub-pathway: pyridoxine 5'-phosphate from D-erythrose 4-phosphate
Step 2 of 5: Erythronate-4-phosphate dehydrogenase, gene pdxB (PA1375), UniProt Q9I3W9, EC 1.1.1.290
  4-phospho-D-erythronate + NAD(+) = (R)-3-hydroxy-2-oxo-4-phosphooxybutanoate + NADH + H(+) [RHEA:18829]
  Location: Cytoplasm
  Function: Catalyzes the oxidation of erythronate-4-phosphate to 3-hydroxy-2-oxo-4-phosphonooxybutanoate.
  Evidence for the pathway: by sequence model
Step 3 of 5: Phosphoserine aminotransferase, gene serC (PA3167), UniProt Q9HZ66, EC 2.6.1.52
  O-phospho-L-serine + 2-oxoglutarate = 3-phosphooxypyruvate + L-glutamate [RHEA:14329]
  4-(phosphooxy)-L-threonine + 2-oxoglutarate = (R)-3-hydroxy-2-oxo-4-phosphooxybutanoate + L-glutamate [RHEA:16573]
  Cofactors: pyridoxal 5'-phosphate
  Location: Cytoplasm
  Function: Catalyzes the reversible conversion of 3-phosphohydroxypyruvate to phosphoserine and of 3-hydroxy-2-oxo-4-phosphonooxybutanoate to phosphohydroxythreonine.
  Evidence for the pathway: by sequence model
Step 4 of 5: Putative 4-hydroxythreonine-4-phosphate dehydrogenase 2, gene PA2212, UniProt Q9I1Q5, EC 1.1.1.262
  4-(phosphooxy)-L-threonine + NAD(+) = 3-amino-2-oxopropyl phosphate + CO2 + NADH [RHEA:32275]
  Cofactors: Zn(2+), Mg(2+), Co(2+)
  Location: Cytoplasm
  Function: Catalyzes the NAD(P)-dependent oxidation of 4-(phosphooxy)-L-threonine (HTP) into 2-amino-3-oxo-4-(phosphooxy)butyric acid which spontaneously decarboxylates to form 3-amino-2-oxopropyl phosphate (AHAP).
  Evidence for the pathway: by similarity
Step 4 of 5: 4-hydroxythreonine-4-phosphate dehydrogenase, gene pdxA (PA0593), UniProt Q9I5U4, EC 1.1.1.262
  4-(phosphooxy)-L-threonine + NAD(+) = 3-amino-2-oxopropyl phosphate + CO2 + NADH [RHEA:32275]
  Cofactors: Zn(2+), Mg(2+), Co(2+)
  Location: Cytoplasm
  Function: Catalyzes the NAD(P)-dependent oxidation of 4-(phosphooxy)-L-threonine (HTP) into 2-amino-3-oxo-4-(phosphooxy)butyric acid which spontaneously decarboxylates to form 3-amino-2-oxopropyl phosphate (AHAP).
  Evidence for the pathway: by sequence model
Step 5 of 5: Pyridoxine 5'-phosphate synthase, gene pdxJ (PA0773), UniProt Q9I5G5, EC 2.6.99.2
  3-amino-2-oxopropyl phosphate + 1-deoxy-D-xylulose 5-phosphate = pyridoxine 5'-phosphate + phosphate + 2 H2O + H(+) [RHEA:15265]
  Location: Cytoplasm
  Function: Catalyzes the complicated ring closure reaction between the two acyclic compounds 1-deoxy-D-xylulose-5-phosphate (DXP) and 3-amino-2-oxopropyl phosphate (1-amino-acetone-3-phosphate or AAP) to form pyridoxine 5'-phosphate (PNP) and inorganic phosphate.
  Evidence for the pathway: by sequence model
